Type: protein
Organism: Homo sapiens

Curated causal relations that act on it:
Ub:E2 (complex: E2 conjugating enzyme, Ubiquitin) up-regulates the activity of [this protein] by ubiquitination.
  Evidence (PMID 34199813; Homo sapiens): The ubiquitination process is mediated sequentially by three classes of enzymes consisting of a Ub-activating enzyme E1, a Ub-conjugating enzyme E2, and a Ub ligase E3. Ub is first activated by E1 in an adenosine 5′-triphosphate (ATP)-dependent manner t

Regulated entity: RNF122
Identifier: Q9H9V4
Protein name: RING finger protein 122